# hsa-miR-6763-5p

Organism: Homo sapiens
Source: miRTarBase
Content: experimentally tested microRNA to target interactions; genes are those of the organism named

Weak evidence from HITS-CLIP, PMID 19536157 (4):
CACNB2 HLX SOWAHA ZNF281

Weak evidence from HITS-CLIP, PMID 21572407 (1):
- UGT2B4 (UDP glucuronosyltransferase family 2 member B4)

Weak evidence from HITS-CLIP, PMID 23313552 (4):
GXYLT2, HBS1L, MOB3A, SLC10A6

Weak evidence from HITS-CLIP, PMID 23706177 (1):
EVC

Weak evidence from HITS-CLIP, PMID 23824327 (11):
CBS, HEXA, MOB1B, MSI1, MYO1H, NLRC3, NR2F6, OSMR, SAMD9L, SYNJ2BP, TMED4

Weak evidence from HITS-CLIP, PMID 28735896 (1):
- LHFPL4 (LHFPL tetraspan subfamily member 4)

Weak evidence from PAR-CLIP, PMID 20371350 (16):
- AGO2 (argonaute RISC catalytic component 2)
- IL21R (interleukin 21 receptor)
- CELSR2 (cadherin EGF LAG seven-pass G-type receptor 2)
- RGS19 (regulator of G protein signaling 19)
- GOSR1 (golgi SNAP receptor complex member 1)
- CCDC137 (coiled-coil domain containing 137)
- HNRNPA3 (heterogeneous nuclear ribonucleoprotein A3)
- CACNA1C (calcium voltage-gated channel subunit alpha1 C)
- LPCAT3 (lysophosphatidylcholine acyltransferase 3)
- KLK10 (kallikrein related peptidase 10)
- NAT10 (N-acetyltransferase 10)
- TMEM109 (transmembrane protein 109)
- PCSK9 (proprotein convertase subtilisin/kexin type 9)
- TMEM69 (transmembrane protein 69)
- CPNE2 (copine 2)
- GPR173 (G protein-coupled receptor 173)

Weak evidence from PAR-CLIP, PMID 21572407 (3):
HAND1 PHF8 VAT1

Weak evidence from PAR-CLIP, PMID 22012620 (7):
ADRA2B BCL11A HNRNPD IER5 PFN1 RPRD2 SCIN

Weak evidence from PAR-CLIP, PMID 22100165 (5):
- CNKSR3 (CNKSR family member 3)
- DRAXIN (dorsal inhibitory axon guidance protein)
- GTPBP4 (GTP binding protein 4)
- RGS6 (regulator of G protein signaling 6)
- SFRP1 (secreted frizzled related protein 1)

Weak evidence from PAR-CLIP, PMID 22291592 (3):
- DYRK1B (dual specificity tyrosine phosphorylation regulated kinase 1B)
- ADAMTS14 (ADAM metallopeptidase with thrombospondin type 1 motif 14)
- RPS6KA2 (ribosomal protein S6 kinase A2)

Weak evidence from PAR-CLIP, PMID 23446348 (8):
- RTL8A (retrotransposon Gag like 8A)
- DYNAP (dynactin associated protein)
- YIPF4 (Yip1 domain family member 4)
- CDKN1B (cyclin dependent kinase inhibitor 1B)
- SPRING1 (SREBF pathway regulator in golgi 1)
- FAM168A (family with sequence similarity 168 member A)
- NAGK (N-acetylglucosamine kinase)
- MAPK1 (mitogen-activated protein kinase 1)

Weak evidence from PAR-CLIP, PMID 23592263 (51):
YWHAZ VPS35 PTPN14 RALGAPA2 UNC5B CARD10 MARCKSL1 LDB1 CASKIN1 TMEM81 PHYHIP ZNF561 SYNGR1 MARK2 KCTD2 STS SERINC1 FTSJ3 TRAF6 CLSTN1 UNC13A SUMO1 PER3 HIC2 SHISA6
ABCC5 CIAPIN1 C19orf47 IDS TPP1 TNRC6A B4GALT5 DIRAS1 PRR12 IGFBP4 MFRP FASTK ICOSLG LCOR PSMD3 ZNF8 RAC1 HDAC5 ARRB1 UBTF LIMD2 ASCL2 SLC19A3 DAZAP2 ZNF740
EFNA1

Weak evidence from PAR-CLIP, PMID 24398324 (2):
- HOXC6 (homeobox C6)
- SRCAP (Snf2 related CREBBP activator protein)

Weak evidence from PAR-CLIP, PMID 26701625 (45):
RPS6KA4, GET3, RHBDD1, NFIC, GTPBP1, FAM53C, NACC1, RHOC, TEX261, CBX5, PTPA, SH3BP1, RAB11B, SIN3A, CDKN1A, PLEKHM1, NCS1, CAMTA2, PYCR1, CAPS, DCAKD, SSU72, EIF5A, HOXB6, DDA1,
NBL1, ADGRL1, ZBTB20, AP1B1, MICOS10-NBL1, TRMU, NECTIN1, NR1H2, BRD2, NPLOC4, SCAMP4, TOR4A, MNT, EIF5AL1, SECISBP2L, ING4, GPS1, FKBP8, HOXA7, E2F1

Weak evidence from PAR-CLIP, PMID 27292025 (13):
- CLSTN2 (calsyntenin 2)
- CRK (CRK proto-oncogene, adaptor protein)
- CYRIA (CYFIP related Rac1 interactor A)
- GIPC1 (GIPC PDZ domain containing family member 1)
- GPRC5B (G protein-coupled receptor class C group 5 member B)
- MDK (midkine)
- MSC (musculin)
- MYBL2 (MYB proto-oncogene like 2)
- NIPAL3 (NIPA like domain containing 3)
- PNPLA7 (patatin like domain 7, lysophospholipase)
- SLC6A4 (solute carrier family 6 member 4)
- SPON2 (spondin 2)
- TRMT112 (tRNA methyltransferase activator subunit 11-2)
